Pathway figure: In cancer, glycolytic flux is increased through upstream parts of the glycolytic pathway up to pyruvate kinase and then decreased from pyruvate kinase downward, thereby generating a ‘bottleneck’
Paper: Chicken or the egg: Warburg effect and mitochondrial dysfunction. Deniz Senyilmaz, et al. F1000Prime Rep. 2015;7:41. PMC4447048, F1
Automatic matches of the figure's words to Mus musculus gene names (unchecked): Hk, Myc, F2, Pgam1, pk

Caption: DHAP, dihydroxyacetone phosphate; F-1,6-bisP, fructose-1,6-bisphosphate; Fruc-6-P, fructose-6-phosphate; Gluc-6-P, glucose-6-phosphate; GLUT, glucose transporter; HIF-1, hypoxia-induced factor 1; HK, hexokinase; PEP, phosphoenolpyruvate; PFK, phosphofructokinase; PG, phosphoglycerate; PGAM1, phosphoglycerate mutase 1; PGI, phosphoglucose isomerase; PK, pyruvate kinase; pyr, pyruvate; PPP, pentose phosphate pathway; TIGAR, TP53-induced glycolysis and apoptosis regulator; VDAC, voltage-dependent anion channel; VEGF, vascular endothelial growth factor.
